Organism: Streptococcus thermophilus CNRZ1066
Source: RegPrecise 3
Regulator type: RNA regulatory element
Size: 2 genes in 1 operons
Method: comparative genomics reconstruction; positions are relative to the first gene's start codon

Regulated operons:
- rplM-rpsI. Element: GTATTGTTTACCCCA... at -109 (score 56.4). Genes: rplM (str0093): LSU ribosomal protein L13p (L13Ae); rpsI (str0094): SSU ribosomal protein S9p (S16e).

Regulon: L13_leader regulon
Biological process: Ribosome biogenesis
Regulator family: RF00555
Regulog: L13_leader - Streptococcaceae
